MNXR199884: reaction in the MetaNetX namespace

Reaction: phthalate (MNXM1245) + 2 H(+) (MNXM1) + isobutanol (MNXM5188) = monoisobutyl phthalate (MNXM62465) + H2O (WATER)
Mass and charge balanced.
EC numbers: 3.1.1

The same reaction in each source database:
- MetaCyc RXN-23212: monoisobutyl phthalate + H2O => phthalate + isobutanol + H+
